RHEA:46868: lipid IVA palmitoyltransferase

Enzyme classification: EC 2.3.1.251, lipid IVA palmitoyltransferase
Equation: lipid IVA (E. coli) + a 1-hexadecanoyl-2-acyl-sn-glycero-3-phosphocholine = lipid IVB (E. coli) + a 2-acyl-sn-glycero-3-phosphocholine
Left side:
- lipid IVA (E. coli) [lipid IVA(4−)]: CHEBI:58603; formula C68H126N2O23P2, charge -4; SMILES CCCCCCCCCCC[C@@H](O)CC(=O)N[C@H]1[C@H](OC[C@H]2O[C@H](OP(=O)([O-])[O-])[C@H](NC(=O)C[C@H](O)CCCCCCCCCCC)[C@@H](OC(=O)C[C@H](O)CCCCCCCCCCC)[C@@H]2O)O[C@H](CO)[C@@H](OP(=O)([O-])[O-])[C@@H]1OC(=O)C[C@H](O)CCCCCCCCCCC
- a 1-hexadecanoyl-2-acyl-sn-glycero-3-phosphocholine [1-palmitoyl-2-acyl-sn-glycero-3-phosphocholine]: CHEBI:77369; formula C25H49NO8PR, charge 0; SMILES *C(=O)O[C@H](COC(=O)CCCCCCCCCCCCCCC)COP(=O)([O-])OCC[N+](C)(C)C
Right side:
- lipid IVB (E. coli) [lipid IVB(4−)]: CHEBI:87049; formula C84H156N2O24P2, charge -4; SMILES CCCCCCCCCCCCCCCC(=O)O[C@H](CCCCCCCCCCC)CC(=O)N[C@H]1[C@@H](OP(=O)([O-])[O-])O[C@H](CO[C@@H]2O[C@H](CO)[C@@H](OP(=O)([O-])[O-])[C@H](OC(=O)C[C@H](O)CCCCCCCCCCC)[C@H]2NC(=O)C[C@H](O)CCCCCCCCCCC)[C@@H](O)[C@@H]1OC(=O)C[C@H](O)CCCCCCCCCCC
- a 2-acyl-sn-glycero-3-phosphocholine [2-acyl-sn-glycero-3-phosphocholine]: CHEBI:57875; formula C9H19NO7PR, charge 0; SMILES [1*]C(=O)O[C@H](CO)COP(=O)([O-])OCC[N+](C)(C)C
Reaction SMILES (left to right): CCCCCCCCCCC[C@@H](O)CC(=O)N[C@H]1[C@H](OC[C@H]2O[C@H](OP(=O)([O-])[O-])[C@H](NC(=O)C[C@H](O)CCCCCCCCCCC)[C@@H](OC(=O)C[C@H](O)CCCCCCCCCCC)[C@@H]2O)O[C@H](CO)[C@@H](OP(=O)([O-])[O-])[C@@H]1OC(=O)C[C@H](O)CCCCCCCCCCC.*C(=O)O[C@H](COC(=O)CCCCCCCCCCCCCCC)COP(=O)([O-])OCC[N+](C)(C)C>>CCCCCCCCCCCCCCCC(=O)O[C@H](CCCCCCCCCCC)CC(=O)N[C@H]1[C@@H](OP(=O)([O-])[O-])O[C@H](CO[C@@H]2O[C@H](CO)[C@@H](OP(=O)([O-])[O-])[C@H](OC(=O)C[C@H](O)CCCCCCCCCCC)[C@H]2NC(=O)C[C@H](O)CCCCCCCCCCC)[C@@H](O)[C@@H]1OC(=O)C[C@H](O)CCCCCCCCCCC.[1*]C(=O)O[C@H](CO)COP(=O)([O-])OCC[N+](C)(C)C
Status: approved, chemically balanced.
Cross-references: MetaCyc RXN-16275; KEGG R12187
Specific form of: a lipid IVA + a 1,2-diacyl-sn-glycero-3-phosphocholine = a lipid IVB + a 2-acyl-sn-glycero-3-phosphocholine (RHEA:74279)

Enzymes curated in Swiss-Prot (7 proteins, 7 organisms):
- Escherichia coli (strain K12): pagP, Lipid A palmitoyltransferase PagP (P37001; experimental; PMID:11013210)
- Escherichia coli (strain ATCC 55124 / KO11FL): pagP, Lipid A palmitoyltransferase PagP (E8Y6Y6; by sequence model)
- Escherichia coli (strain ATCC 9637 / CCM 2024 / DSM 1116 / LMG 11080 / NBRC 13500 / NCIMB 8666 / NRRL B-766 / W): pagP, Lipid A palmitoyltransferase PagP (E0J1Q4; by sequence model)
- Escherichia coli (strain UTI89 / UPEC): pagP, Lipid A palmitoyltransferase PagP (Q1RET8; by sequence model)
- Escherichia coli O157:H7: pagP, Lipid A palmitoyltransferase PagP (Q8XBR9; by sequence model)
- Escherichia coli O6:H1 (strain CFT073 / ATCC 700928 / UPEC): pagP, Lipid A palmitoyltransferase PagP (Q8FJZ7; by sequence model)
- Escherichia coli O6:K15:H31 (strain 536 / UPEC): pagP, Lipid A palmitoyltransferase PagP (Q0TK50; by sequence model)

Literature: PMID:11013210, PMID:20826347
